Mir181c (MGI:MGI:3618737)
Organism: Mus musculus
Type: Gene Ontology causal activity model

Annotated activities:
- Mir181c acts causally upstream of or within long-term synaptic potentiation [expression pattern: PMID 25858512]
- Mir181c acts causally upstream of or within cellular response to leukemia inhibitory factor [expression pattern: PMID 20439489]
- Mir181c acts causally upstream of or within sensory perception of sound [expression pattern: PMID 23646144]
- Mir181c acts causally upstream of or within hematopoietic stem cell differentiation (occurs in bone marrow) [direct assay: PMID 20660734]
- Mir181c acts causally upstream of or within regulation of SMAD protein signal transduction [direct assay: PMID 23390484]
- Mir181c acts causally upstream of or within cellular response to lipopolysaccharide [direct assay: PMID 18762567]
Other statements:
- Mir181c (part of RISC complex) [direct assay: PMID 23185045]